Caption: Schematic model for UAG impact on EPC physiology. The resident bone marrow pool of early and late EPCs was mobilized into circulation after UAG-mediated Akt activation in stromal cells, which leads to eNOS phosphorylation and MMP9 activation. In turn, MMP9 activation switched on the release of sKitL, a determinant for EPC exit into the bloodstream. In addition, UAG treatment restores diabetic viability of EPCs and increases their vasculogenic capability by preventing ROS generation and its downstream signaling pathway (p53 accumulation, p21 expression, Rb phosphorylation). This effect results from UAG-mediated inhibition of Rac1 activation, a prerequisite for NADPH oxidase assembly. BM, bone marrow compartment; PC, peripheral compartment.
Paper: Unacylated Ghrelin Rescues Endothelial Progenitor Cell Function in Individuals With Type 2 Diabetes. Gabriele Togliatto, et al. Diabetes. 2010 Apr;59(4):1016-1025. PMC2844809, FIG. 7
Pathway figure: Schematic model for UAG impact on EPC physiology
